EC 1.14.14.21: dibenzothiophene monooxygenase

Class: Oxidoreductases (EC 1.-.-.-) > Acting on paired donors, with incorporation or reduction of molecular oxygen. The oxygen incorporated need not be derived from O2 (EC 1.14.-.-) > With reduced flavin or flavoprotein as one donor, and incorporation of one atom of oxygen (EC 1.14.14.-)
Reaction catalysed:
- dibenzothiophene + 2 FMNH2 + 2 O2 = dibenzothiophene 5,5-dioxide + 2 FMN + 2 H2O + 2 H(+)
Rhea reactions: dibenzothiophene + 2 FMNH2 + 2 O2 = dibenzothiophene 5,5-dioxide + 2 FMN + 2 H2O + 2 H(+) (RHEA:49072)
Comments:
- This bacterial enzyme catalyzes the first two steps in the desulfurization pathway of dibenzothiophenes, the oxidation of dibenzothiophene into dibenzothiophene sulfone via dibenzothiophene-5-oxide.
- The enzyme forms a two-component system with EC 1.5.1.42, which also interacts with EC 1.14.14.22.
Cofactors recorded on its proteins: FAD (1), NADH (1)
Pathways recorded on its proteins:
- Sulfur metabolism; dibenzothiophene degradation (5)

Swiss-Prot proteins (5 in 4 organisms):
- Mycolicibacterium goodii (Mycobacterium goodii): dszC (B2CML6)
- Rhodococcus erythropolis (Arthrobacter picolinophilus): dszC (A0A0C6DRW4), dszC (Q0ZIH5)
- Rhodococcus erythropolis (strain XP): dszC (Q6WNP1)
- Rhodococcus qingshengii: dszC (P54998)
